Caption: Schematic drawing of the phospholipid biosynthetic pathway in E. coli. The key intermediate in PL synthesis is cytosine diphosphate-diacylglycerol (CDP-DAG), which is synthesized by CdsA from phosphatidic acid. The major PL and PE are synthesized in two steps, as shown. PG molecules are also synthesized from CDP-DAG using PgsA to form phosphatidylglycerolphosphate, which is then dephosphorylated by Pgp enzymes. CL molecules are synthesized by the condensation of either two PG molecules or a single PE and PG molecule, as indicated. Co-purification of LapD with PgsA and PssA are indicated by arrows
Paper: Essential Role of LapD in the Absence of Cardiolipins. Satish Raina, et al. Int J Mol Sci. 2026 Feb;27(3). PMC12898747, F1
Pathway figure: Schematic drawing of the phospholipid biosynthetic pathway in E
